RNA interference and miRNA
Organism: Caenorhabditis elegans. WikiPathways WP394.
Classified as: small non-coding RNA pathway

RNA interference (RNAi) refers to the silencing of gene expression by the overexpression of sequence-specific RNA molecules. This process is associated with a cellular and nuclear defense mechanism used to combat molecular parasites such as transposons and viruses. In addition, RNA interference has been shown to play a regulatory role in development. Work in C. elegans and other organisms have identified many key regulators and pathways necessary for this process. RNAi has been adapted into a tool for the study of gene function; through the use of RNAi, the expression of a target gene can be inhibited by the reverse engineering of a corresponding dsRNA.

How the pathway is wired:
- pri-miRNA (primary) -> miRNA processor complex
- let-7 -| lin-41
- lin-4 -| lin-14
- lin-4 -| lin-28
- PASH-1/DGCR8 -> pre-miRNA
- pre-miRNA -> ALG-2
- mut-7 <-> RDE-2/MUT-8
- 22nt siRNA is linked to 22nt siRNA

Also drawn, without a connecting line: DRSH-1/Drosha; rrf-1; rrf-2; ego-1; rrf-3; rde-1; vig-1; ppw-1; tsn-1; RDE-3/MUT-2; rde-4; mut-16

Members (23): ego-1, rde-1, lin-4, dcr-1, rrf-2, lin-41, lin-14, alg-2, tsn-1, pash-1, rde-4, vig-1, rde-3, lin-28, drsh-1, mut-16, rde-2, alg-1, rrf-1, let-7, ppw-1, mut-7, rrf-3

Diagram labels: Some famous miRNA's; dsRNA; Nucleus; RNA polymerase family; RISC Complex; Other genes involved in RNAi; inhibitor / competitor; argonaute family